MAPK signaling pathway - plant
KEGG reference pathway map04016
Class: Environmental Information Processing > Signal transduction

Mitogen-activated protein kinase (MAPK) cascades, the evolutionarily conserved signaling modules in all eukaryotes, serve in transducing extracellular signals to the nucleus or cytoplasm for appropriate cellular responses, including cell division, differentiation, programmed cell death, and adaption to various stresses. In plant, several cascades are triggered by different biotic and abiotic stress stimuli such as pathogen infection, wounding, low temperature, drought, osmotic shock, high salinity, and reactive oxygen species. MAPK pathways also play pivotal roles in processes such as hormonal and developmental signaling. Multiple functional pathways initiated from distinct receptors often share the same kinase components while maintaining their signaling specificity. In contrast to those of animals and fungi, all the plant MAPK genes that have been reported belong to extracellular signal-regulated kinase (ERK) subfamily.

## Interactions and regulation
  Key: -> activation, -| inhibition, => induced expression, =| repressed expression, --- binding, -+- dissociation, ..> indirect effect, -/- lost interaction, ... state change.
  the complex of FLS2 + BAK1 -> MEKK1 (indirect effect)
  MEKK1 -> MEK1/MKK2 (phosphorylation)
  MEK1/MKK2 -> MPK4 (phosphorylation)
  MPK4 -| MEKK2 (phosphorylation)
  MPK4 -> MKS1 (phosphorylation)
  MEKK2 -> SUMM2 (indirect effect)
  MKS1 -> WRKY33
  WRKY33 => CYP71B15
  the complex of MEKK1 + FLS2 + BAK1 -> MEKK1 (indirect effect)
  MKK4_5 -> MEKK1; MPK3/MPK6 (phosphorylation)
  MPK3/MPK6 -> VIP1; ACS1_2_6 (phosphorylation)
  MPK3/MPK6 -> WRKY22/WRKY29 (indirect effect)
  WRKY22/WRKY29 => FRK1
  VIP1 => PR1
  OXI1 -> ndk; MPK3/MPK6; ANP1 (indirect effect)
  ANP1 -> MKK4_5 (phosphorylation)
  MPK3/MPK6 -> WRKY25 (indirect effect)
  ndk -> MPK3/MPK6 (phosphorylation)
  TMEM222 -> ETR
  ETR -> CTR1
  CTR1 -| EIN2 (indirect effect)
  CTR1 -| MKK9 (phosphorylation)
  MKK9 -> MPK3/MPK6 (phosphorylation)
  MPK3/MPK6 -> EIN3 (phosphorylation)
  EIN3 => ERF1
  ERF1 => PDF1.2; CHIB
  ERF1 =| VSP2
  MKK3 -> MPK1_2/MPK7_14 (phosphorylation)
  MPK1_2/MPK7_14 => PR1 (indirect effect)
  MKK3 -> MPK6 (phosphorylation)
  MPK6 -| MYC2 (phosphorylation)
  MYC2 =| PDF1.2; CHIB
  MYC2 => VSP2
  XRN4 -| EBF1_2 (indirect effect)
  EBF1_2 -| EIN3 (ubiquitination)
  PYL -| PP2C
  PP2C -| SNRK2 (dephosphorylation)
  SNRK2 -> MAPKKK17_18 (indirect effect)
  MAPKKK17_18 -> MKK3
  MEKK1 -> MKK2 (phosphorylation)
  MKK2 -> MPK4/MPK6 (phosphorylation)
  MEK1 -> MPK6 (phosphorylation)
  CALM -> MPK8
  MPK8 =| RBOH (indirect effect)
  RBOH => OXI1 (indirect effect)
  MKK3 -> MPK8 (phosphorylation)
  MKP2 -| MPK3/MPK6 (dephosphorylation)
  EPF1_2 -> ER
  ER -> YDA
  YDA -> MKK4_5 (phosphorylation)
  MPK3/MPK6 -| SPCH (phosphorylation)

## Orthologs on the map
  nucleoside-diphosphate kinase (ndk, NME, K00940) [EC 2.7.4.6]: human NME6, NME7, NME1, NME2, NME3, NME4, NME1-NME2, NME5; budding yeast YNK1; E. coli ndk
  calmodulin (CALM, K02183): human CALML6, CALML5, CALM1, CALM2, CALM3, CALML3, CALML4; budding yeast CMD1
  catalase (katE, CAT, K03781) [EC 1.11.1.6]: human CAT; budding yeast CTA1, CTT1; E. coli katE
  mitogen-activated protein kinase kinase 4/5 (MKK4_5, K13413) [EC 2.7.12.2]
  mitogen-activated protein kinase kinase kinase 1 (MEKK1, K13414) [EC 2.7.11.25]
  brassinosteroid insensitive 1-associated receptor kinase 1 (BAK1, K13416) [EC 2.7.10.1, 2.7.11.1]
  LRR receptor-like serine/threonine-protein kinase FLS2 (FLS2, K13420) [EC 2.7.11.1]
  transcription factor MYC2 (MYC2, K13422)
  WRKY transcription factor 25 (WRKY25, K13423)
  WRKY transcription factor 33 (WRKY33, K13424)
  WRKY transcription factor 22 (WRKY22, K13425)
  WRKY transcription factor 29 (WRKY29, K13426)
  respiratory burst oxidase (RBOH, K13447) [EC 1.6.3.-, 1.11.1.-]
  pathogenesis-related protein 1 (PR1, K13449)
  abscisic acid receptor PYR/PYL family (PYL, K14496)
  protein phosphatase 2C (PP2C, K14497) [EC 3.1.3.16]
  serine/threonine-protein kinase SRK2 (SNRK2, K14498) [EC 2.7.11.1]
  ethylene receptor (ETR, ERS, K14509) [EC 2.7.13.-]
  serine/threonine-protein kinase CTR1 (CTR1, K14510) [EC 2.7.11.1]
  mitogen-activated protein kinase 6 (MPK6, K14512) [EC 2.7.11.24]
  ethylene-insensitive protein 2 (EIN2, K14513)
  ethylene-insensitive protein 3 (EIN3, K14514)
  EIN3-binding F-box protein (EBF1_2, K14515)
  ethylene-responsive transcription factor 1 (ERF1, K14516)
  senescence-induced receptor-like serine/threonine-protein kinase (FRK1, K16224)
  P-type Cu+ transporter (copA, ctpA, K17686) [EC 7.2.2.8]: human ATP7A, ATP7B; budding yeast CCC2; E. coli copA
  mitogen-activated protein kinase 1/2 (MPK1_2, K20535) [EC 2.7.11.24]
  mitogen-activated protein kinase 3 (MPK3, K20536) [EC 2.7.11.24]
  mitogen-activated protein kinase 7/14 (MPK7_14, K20537) [EC 2.7.11.24]
  mitogen-activated protein kinase 8 (MPK8, K20538) [EC 2.7.11.24]
  basic endochitinase B (CHIB, K20547) [EC 3.2.1.14]
  dual specificity protein phosphatase 1B (MKP2, K20551) [EC 3.1.3.16, 3.1.3.48]
  5'-3' exoribonuclease 4 (XRN4, K20553) [EC 3.1.13.-]
  transcription factor VIP1 (VIP1, K20557)
  transcription factor SPEECHLESS (SPCH, K20558)
  dihydrocamalexate/camalexin synthase (CYP71B15, K20559) [EC 1.14.19.52]
  NB-LRR protein SUMM2 (SUMM2, K20599)
  mitogen-activated protein kinase 4 (MPK4, K20600) [EC 2.7.11.24]
  mitogen-activated protein kinase kinase 1 (MEK1, MKK1, K20602) [EC 2.7.12.2]
  mitogen-activated protein kinase kinase 2 (MKK2, K20603) [EC 2.7.12.2]
  mitogen-activated protein kinase kinase 9 (MKK9, K20604) [EC 2.7.12.2]
  mitogen-activated protein kinase kinase kinase 2 (MEKK2, K20605) [EC 2.7.11.25]
  mitogen-activated protein kinase kinase kinase ANP1 (ANP1, K20606) [EC 2.7.11.25]
  mitogen-activated protein kinase kinase 3 (MKK3, K20607) [EC 2.7.12.2]
  serine/threonine-protein kinase OXI1 (OXI1, K20714) [EC 2.7.11.1]
  mitogen-activated protein kinase kinase kinase 17/18 (MAPKKK17_18, K20716)
  mitogen-activated protein kinase kinase kinase YODA (YDA, K20717) [EC 2.7.11.25]
  LRR receptor-like serine/threonine-protein kinase ERECTA (ER, K20718) [EC 2.7.11.1]
  MAP kinase substrate 1 (MKS1, K20725)
  transmembrane protein 222 (TMEM222, K20726): human TMEM222
  defensin-like protein 16 (PDF1.2, K20727)
  vegetative storage protein 2 (VSP2, K20728)
  protein EPIDERMAL PATTERNING FACTOR 1/2 (EPF1_2, K20729)
  1-aminocyclopropane-1-carboxylate synthase 1/2/6 (ACS1_2_6, K20772) [EC 4.4.1.14]

## Cross-references
  GO: 0000165

## References
  Asai T et al. MAP kinase signalling cascade in Arabidopsis innate immunity. Nature 415:977-83 (2002) doi:10.1038/415977a
  Title Mitogen-activated protein kinase cascades in plants: a new nomenclature. Trends Plant Sci 7:301-8 (2002) doi:10.1016/S1360-1385(02)02302-6
  Colcombet J and Hirt H. Arabidopsis MAPKs: a complex signalling network involved in multiple biological processes. Biochem J 413:217-26 (2008) doi:10.1042/BJ20080625
  Kendrick MD and Chang C. Ethylene signaling: new levels of complexity and regulation. Curr Opin Plant Biol 11:479-85 (2008) doi:10.1016/j.pbi.2008.06.011
  Rodriguez MC et al. Mitogen-activated protein kinase signaling in plants. Annu Rev Plant Biol 61:621-49 (2010) doi:10.1146/annurev-arplant-042809-112252
  Taj G et al. MAPK machinery in plants: recognition and response to different stresses through multiple signal transduction pathways. Plant Signal Behav 5:1370-8 (2010) doi:10.4161/psb.5.11.13020
  Meng X et al. A MAPK cascade downstream of ERECTA receptor-like protein kinase regulates Arabidopsis inflorescence architecture by promoting localized cell proliferation. Plant Cell 24:4948-60 (2012) doi:10.1105/tpc.112.104695
  Danquah A et al. Identification and characterization of an ABA-activated MAP kinase cascade in Arabidopsis thaliana. Plant J 82:232-44 (2015) doi:10.1111/tpj.12808
  PubMed ids linked to this entry: 11875555, 12119167, 18570633, 18692429, 20441529, 20980831, 23263767, 25720833
